dTDP-α-D-mycaminose biosynthesis (MetaCyc pathway)

5 reactions in ModelSEED biochemistry, ordered through shared intermediates.

1. H+ + Glucose-1-phosphate + TTP <=> PPi + dTDPglucose
  dTTP:alpha-D-glucose-1-phosphate thymidylyltransferase, rxn01675; EC 2.7.7.24; dG'0 0.2 +/- 0.0 kcal/mol (openTECR)
2. dTDPglucose => H2O + dTDP-4-oxo-6-deoxy-D-glucose
  dTDPglucose 4,6-hydro-lyase, rxn01997; EC 4.2.1.46; dG'0 -9.4 +/- 0.8 kcal/mol (eQuilibrator)
3. dTDP-4-oxo-6-deoxy-D-glucose <=> dTDP-3-oxo-6-deoxy-alpha-D-glucose
  dTDP-4-dehydro-6-deoxy-alpha-D-glucopyranose:dTDP-3-dehydro-6-deoxy-alpha-D-glucopyranose isomerase, rxn03806; EC 5.3.2.4; dG'0 -3.0 +/- 0.5 kcal/mol (eQuilibrator)
4. 2-Oxoglutarate + dTDP-3-amino-3,6-dideoxy-alpha-D-glucopyranose <=> L-Glutamate + dTDP-3-oxo-6-deoxy-alpha-D-glucose
  dTDP-3-amino-3,6-dideoxy-alpha-D-glucopyranose:2-oxoglutarate aminotransferase, rxn23191; EC 2.6.1.89; dG'0 -6.7 +/- 0.6 kcal/mol (eQuilibrator)
5. 2 S-Adenosyl-L-methionine + dTDP-3-amino-3,6-dideoxy-alpha-D-glucopyranose <=> 2 S-Adenosyl-homocysteine + 2 H+ + dTDP-D-mycaminose
  TylM1, rxn23170; EC 2.1.1.235

Classes: dTDP-sugar Biosynthesis; Sugar Nucleotide Biosynthesis; Sugar Biosynthesis; Carbohydrate Biosynthesis

Contains: dTDP-L-rhamnose biosynthesis